Text mining of the figure suggests these Homo sapiens genes: BIN2, PIN1, 108348016, RGL2

Caption: Proposed model for the regulation of pistil growth and ovule primordium initiation. A gynoecium of Arabidopsis is shown on the left while the image on the right depicts ovule primordia; in the centre, the interconnected gene network that regulates the two processes is shown. Auxin, through ETT, regulates gynoecium fusion and elongation by repressing IND, HECs, and SPT, which in turn modulate polarization of the auxin efflux carrier PIN1 via repressing PID. CK positively regulates PIN1 expression. In particular, the CK response mediated by CRFs and ARRs is directly required for pistil elongation and indirectly affects ovule primordium initiation. CRF2 regulation by MP further integrates the auxin–CK crosstalk. Moreover, MP directly regulates CUC1 and CUC2 expression. In turn, CUCs control PIN1 expression and PIN1 protein localization, which is required for correct ovule primordium development. CUCs positively influence the CK pathway by transcriptionally repressing the CK-inactivating glycosyltransferase enzymes (UGTs). ANT, whose expression is controlled by auxin and BRs, is required for cell division in ovule primordia. ANT is also regulated by auxin via MP and ARGOS. BR signalling also positively affects pistil elongation. GA has a negative effect on ovule number, but its connection with other hormones remains to be addressed.
Paper: Gynoecium size and ovule number are interconnected traits that impact seed yield. Mara Cucinotta, et al. J Exp Bot. 2020 May 9;71(9):2479-2489. PMC7210752, Fig. 1
Pathway figure: Proposed model for the regulation of pistil growth and ovule primordium initiation
